3-hydroxy-17-(imidazol-1-yl)androsta-5,16-diene
Mus musculus, Comparative Toxicogenomics Database, MeSH C495960

3-hydroxy-17-(imidazol-1-yl)androsta-5,16-diene results in decreased activity of protein:
- Cyp17a1 (PMID 15555909)
